STK39: innate immunity interactions
Curated in InnateDB. Organism: Homo sapiens.

STK39 interacts with CD46 (physical association). anti bait coimmunoprecipitation, T cell, peripheral blood mononuclear cell, PMID 20694009